Curated chemical-gene interactions, Comparative Toxicogenomics Database
Organism: Caenorhabditis elegans

The compound results in increased expression of mRNA:
- ctl-1, ctl-2, ctl-3, sod-1, sod-2, sod-3, sod-5 (PMID 29350786)

Effects on cell and tissue processes:
- the compound affects determination of adult lifespan (PMID 29350786)
- the compound affects multicellular organism reproduction (PMID 29350786)
- the compound results in increased negative regulation of locomotion (PMID 29350786)
- the compound results in increased positive regulation of catalase activity (PMID 29350786)
- the compound results in increased positive regulation of superoxide dismutase activity (PMID 29350786)
- 6-hydroxy-2,5,7,8-tetramethylchroman-2-carboxylic acid inhibits the reaction [[the compound affects reactive oxygen species metabolic process] which results in increased abundance of Reactive Oxygen Species] (PMID 29350786)
- [the compound affects reactive oxygen species metabolic process] which results in increased abundance of Reactive Oxygen Species (PMID 29350786)

Compound: calycosin-7-O-beta-D-glucoside (MeSH C526426)
